PMM1 (Homo sapiens): relations recorded in HumanCyc
These relations were computed from reaction records, so a cited paper may support only one of the underlying steps.

PMM1 catalyses a step that follows the step catalysed by HKDC1; MAN2B1.